# SGK3
Organism: Homo sapiens
Modification: phosphorylation
Protein name: Serine/threonine-protein kinase Sgk3

Substrates and sites (the sources may list a subunit or partner of the modifying enzyme):
- BRAF: Ser365 [HPRD, KEA, PhosphoSite, phosphoELM; PMID 10869359, 11410590]
- CARHSP1: Ser52 [HPRD, PhosphoSite, phosphoELM]
- CREB1: Ser133 [HPRD, KEA, PhosphoSite, phosphoELM; PMID 11018520, 11160957, 11175347, 11698596, 11909979, 11969286, 12235136, 12356771, 15733869, 7958915, 8688081, 8887554, 9528766, 9687510, 9829964]
- FLII: Ser436 [HPRD, PhosphoSite, REACH, SIGNOR, dbPTM, phosphoELM; PMID 19293151, 33330501, 17081983]; Thr818 [PhosphoSite, REACH, SIGNOR, dbPTM; PMID 19293151, 33330501]
- FOXO1: Thr24 [HPRD, KEA, PhosphoSite, phosphoELM; PMID 10358014, 11410590]; Ser256 [HPRD, KEA, PhosphoSite, REACH, phosphoELM; PMID 10358014, 11410590, 12560069, 27481935]; Ser319 [HPRD, KEA, PhosphoSite, phosphoELM; PMID 10358014, 11410590]
- FOXO3: Thr32 [HPRD, KEA, PhosphoSite, phosphoELM; PMID 10102273, 11154281]; Ser253 [HPRD, KEA, PhosphoSite, SIGNOR, phosphoELM; PMID 10102273, 11154281]; Ser315 [HPRD, KEA, PhosphoSite, phosphoELM; PMID 11154281]
- GSK3A: Ser21 [HPRD, KEA, PhosphoSite, SIGNOR, phosphoELM; PMID 11035810, 11749387, 11884598, 12054501, 18691976, 19413330, 8524413, 16543730]
- GSK3B: Ser9 [HPRD, KEA, PhosphoSite, REACH, RLIMS-P, SIGNOR, Sparser, phosphoELM; PMID 12054501, 18669648, 18691976, 11035810, 12147701, 16039586, 16543730, 8524413, 27602769]; Ser21 [HPRD, KEA, PhosphoSite, phosphoELM; PMID 12054501, 18691976]
- HSD17B4: Ser318 [PhosphoSite]
- HTT: Ser419 [HPRD, PhosphoSite, phosphoELM]
- ITCH: Thr385 [PhosphoSite, dbPTM; PMID 16888620]; Ser450 [PhosphoSite, dbPTM; PMID 16888620]
- KCNJ1: Ser25 [KEA; PMID 12878206, 8621594]; Ser42 [KEA; PMID 12878206, 8621594]; Ser44 [HPRD, KEA, PhosphoSite, phosphoELM; PMID 12878206, 8621594]
- LCP1: Ser5 [PhosphoSite, REACH; PMID 33618712]
- MAP3K3: Ser166 [KEA; PMID 12392720, 12761204]; Ser197 [HPRD, KEA, PhosphoSite, phosphoELM; PMID 12392720, 12761204]; Ser337 [KEA; PMID 12392720, 12761204]; Ser368 [HPRD, KEA, PhosphoSite, phosphoELM; PMID 12392720, 12761204]
- MDM2: Ser166 [PhosphoSite]
- NDRG1: Thr328 [HPRD, PhosphoSite, phosphoELM]; Ser330 [HPRD, PhosphoSite, phosphoELM]; Thr346 [PhosphoSite, Sparser, phosphoELM; PMID 31665227]
- NDRG2: Thr330 [HPRD, KEA, PhosphoSite, phosphoELM; PMID 15461589]; Ser332 [HPRD, KEA, PhosphoSite, phosphoELM; PMID 15461589]; Thr348 [HPRD, KEA, PhosphoSite, phosphoELM; PMID 15461589]
- NEDD4L: Ser342 [HPRD, KEA, PhosphoSite, phosphoELM; PMID 11742982, 12911626, 15328345]; Thr367 [PhosphoSite, phosphoELM]; Ser428 [KEA; PMID 11742982, 12911626, 15328345]; Ser448 [HPRD, PhosphoSite, phosphoELM]
- PIKFYVE: Ser318 [REACH, SIGNOR; PMID 22470488]
- PTOV1: Ser36 [SIGNOR; PMID 34654719]
- SCN5A: Ser484 [SIGNOR; PMID 33410863]; Ser664 [SIGNOR; PMID 33410863]